Organism: Mus musculus
Source: TRRUST v2
Content: regulatory links found by sentence-based text mining and checked by hand

Activated targets (11):
- Art1 (ADP-ribosyltransferase 1): PMID 18939989
- Ccnd3 (cyclin D3): PMID 12105204
- Cdkn1a (cyclin dependent kinase inhibitor 1A): PMID 12105204
- Des (desmin): PMID 8062833
- Itga7 (integrin alpha 7): PMID 8798472
- Myef2 (myelin basic protein expression factor 2, repressor): PMID 1656214
- Myf6 (myogenic factor 6): PMID 7852366
- Myl1 (myosin, light polypeptide 1): PMID 1658001
- Myod1 (myogenic differentiation 1): PMID 20978076
- Rb1 (RB transcriptional corepressor 1): PMID 12105204
- Trp73 (transformation related protein 73): PMID 16007124

Repressed targets (1):
- Pax7 (paired box 7): PMID 22328527

Targets, direction not stated (2):
- Myh7b (myosin, heavy chain 7B, cardiac muscle, beta): PMID 22638570
- Barx2 (BarH-like homeobox 2): PMID 12486129

Transcription factor: Myog (myogenin)
